A lipid-related gene of Saccharomyces cerevisiae S288c (LIPID MAPS Proteome Database).

Similarity: Belongs to the OSBP family
Similarity: Belongs to the OSBP family. {ECO:0000305}.
GO function: lipid binding (IDA); oxysterol binding (ISS)
GO process: endocytosis (IGI); exocytosis (IGI); late endosome to vacuole transport (IMP); maintenance of cell polarity (IGI); sterol metabolic process (IGI); sterol transport (IGI)
GO component: cortical endoplasmic reticulum (IDA); cytoplasm (IDA)
Domains: Oxysterol-binding protein; Oxysterol-binding protein, conserved site

The entry described above is OSH7, oxysterol-binding protein related protein OSH7 (Saccharomyces cerevisiae S288c).